2-Methylnaphthalene degradation pathway (EAWAG Biocatalysis/Biodegradation Database)

Methyl substituted naphthalenes raise great environmental and human health concern since they have been shown to be one of the most toxic components in the water soluble fraction of crude and fuel oils. A soil isolate, Pseudomonas putida CSV86 is able to grow using 1-and 2-Methylnaphthalene as the sole sources of carbon and energy (Mahajan et al., 1994). In the right-most pathway, the aromatic ring adjacent to the one bearing the methyl moiety is oxidized, resulting in the formation of methylsalicylates and methylcatechols. In the left-most pathway the methyl side chain is hydroxylated and further converted resulting in the formation of naphtoic acid. In addition to this, 2-hydroxymethylnaphthalene formed by the hydroxylation of the methyl group of 2-methylnaphthalene undergoes aromatic ring hydroxylation of the methyl group and the resultant dihydrodiol is further oxidized by a series of enzyme catalyzed reactions to form the end product 4-hydroxymethylcatechol (Mahajan et al., 1994). Other organisms able to degrade 2-Methylnaphthalene include Marinobacter sp. NCE312, Vibrio cyclotrophicus, Neptunomonas naphthovorans, Pseudomonas fluorescens LP6a, and Mycobacterium sp.
Naphthalene dioxygenase, an enzyme in this pathway, is used in a biotechnological process to synthesize the blue jean dye indigo. This versatile enzyme has many other catalytic abilities, which are documented in a table of the Reactions of Naphthalene 1,2-dioxygenase.
The following is a text-format 2-Methylnaphthalene degradation pathway map. Organisms which can initiate the pathway are given, but other organisms may also carry out later steps. Follow the links to find out abut the compounds and reactions.
2-Methylnaphthalene 2-Methylnaphthalene Pseudomonas putida CSV86 | | | | | | | 2-methylnaphthalene | naphthalene | hydroxylase | 1,2-dioxygenase | | | | | naphthalene | | 1,2-dioxygenase | V V 2-Hydroxymethyl- ------->cis 1,2-Dihydroxy- cis 1,2-Dihydroxy- naphthalene 1,2-dihydro- 1,2-dihydro- | 7-hydroxymethyl- 7-methylnaphthalene | naphthalene | | | | | alcohol | 1,2-dihydroxy- | | dehydrogenase | 1,2-dihydro- V B | | naphthalene | | | dehydrogenase | | | | V V V +---- 2-Naphthaldehyde 1,2-Dihydroxy- 4-Methylsalicylate | | 7-hydroxymethyl- | | | naphthalene | | | | | | | 2-naphthaldehyde | 1,2-dihydroxy- | salicylate V | dehydrogenase | 7-hydroxymethyl- | hydroxylase | | | naphthalene | | A | | dioxygenase | | | | | | V V V V 2-Naphthoic acid 2-Hydroxy- 4-Methylcatechol | 7-hydroxymethyl- | | chromene-2-carboxylate | | | | | | 2-hydroxy- | | | 7-hydroxymethyl- | +-------------+ | chromene-2-carboxylate | | | isomerase | | | | V V V 4-Formylsalicylic acid 2-Hydroxy- to the 4-hydroxymethyl- p-Xylene Pathway benzal pyruvic acid | | 2-hydroxy- | 4-hydroxymethyl- | benzal pyruvic acid | hydratase-aldolase | V 4-Hydroxymethyl- + Pyruvate salicylaldehyde | | 4-hydroxymethyl- | salicylaldehyde | dehydrogenase | | V 4-Hydroxymethylsalicylate | | | salicylate | hydroxylase | | V 4-Hydroxymethylcatechol
Organisms known to start this pathway: Pseudomonas putida CSV86.

Reactions in order from the starting compound:
1. 2-Methylnaphthalene + NADH + O2 + H+ => cis-1,2-Dihydroxy-1,2-dihydro-7-methylnaphthalene + NAD+; catalysed by naphthalene 1,2-dioxygenase (EC 1.14.12.12); rule bt0367: vic-unsubstituted Aromatic to vic-Dihydrodihydroxyaromatic; reference: Mahajan MC, Phale PS, Vaidyanathan CS. Arch Microbiol (1994) 161(5): 425-33.
2. 2-Methylnaphthalene + NADH + O2 + H+ => 2-Hydroxymethylnaphthalene + NAD+ + H2O; catalysed by 2-methylnaphthalene hydroxylase (EC 1.14.13.-); rule bt0036: aromatic Methyl to primary Alcohol; reference: Mahajan MC, Phale PS, Vaidyanathan CS. Arch Microbiol (1994) 161(5): 425-33.
3. cis-1,2-Dihydroxy-1,2-dihydro-7-methylnaphthalene => 4-Methylsalicylate; catalysed by no enzyme named; rule bt0255: vic-Dihydrodihydroxyaromatic to vic-Dihydroxyaromatic; rule bt0340: 1,2-Dihydroxypolyaromatic to 1-Hydroxy-2-carboxyaromatic; reference: Mahajan MC, Phale PS, Vaidyanathan CS. Arch Microbiol (1994) 161(5): 425-33.
4. 2-Hydroxymethylnaphthalene + NADH + O2 + H+ => cis-1,2-Dihydroxy-1,2-dihydro-7-hydroxymethylnaphthalene + NAD+; catalysed by naphthalene 1,2-dioxygenase (EC 1.14.12.12); rule bt0367: vic-unsubstituted Aromatic to vic-Dihydrodihydroxyaromatic; reference: Mahajan MC, Phale PS, Vaidyanathan CS. Arch Microbiol (1994) 161(5): 425-33.
5. 2-Hydroxymethylnaphthalene + NAD+ => 2-Naphthaldehyde + NADH + H+; catalysed by alcohol dehydrogenase (EC 1.1.1.1); rule bt0001: primary Alcohol to Aldehyde; reference: Mahajan MC, Phale PS, Vaidyanathan CS. Arch Microbiol (1994) 161(5): 425-33.
6. 4-Methylsalicylate + NADH + O2 + 2H+ => 4-Methylcatechol + NAD+ + H2O + CO2; catalysed by salicylate hydroxylase (EC 1.14.13.1); rule bt0060: vic-Hydroxycarboxyaromatic to Catechol derivative; reference: Mahajan MC, Phale PS, Vaidyanathan CS. Arch Microbiol (1994) 161(5): 425-33.
7. cis-1,2-Dihydroxy-1,2-dihydro-7-hydroxymethylnaphthalene + NAD+ => 1,2-Dihydroxy-7-hydroxymethylnaphthalene + NADH + H+; catalysed by 1,2-dihydroxy-1,2-dihydronaphthalene dehydrogenase (EC 1.3.1.29); rule bt0255: vic-Dihydrodihydroxyaromatic to vic-Dihydroxyaromatic; reference: Mahajan MC, Phale PS, Vaidyanathan CS. Arch Microbiol (1994) 161(5): 425-33.
8. 2-Naphthaldehyde + NAD+ + H2O => 2-Naphthoate + NADH + 2H+; catalysed by 2-naphthaldehyde dehydrogenase (EC 1.2.1.-); rule bt0003: Aldehyde to Carboxylate; reference: Mahajan MC, Phale PS, Vaidyanathan CS. Arch Microbiol (1994) 161(5): 425-33.
9. 2-Naphthaldehyde => 4-Formylsalicylic acid; catalysed by no enzyme named; reference: Mahajan MC, Phale PS, Vaidyanathan CS. Arch Microbiol (1994) 161(5): 425-33.
10. 1,2-Dihydroxy-7-hydroxymethylnaphthalene + O2 => 2-Hydroxy-7-hydroxymethylchromene-2-carboxylate; catalysed by 1,2-dihydroxy-7-hydroxymethylnaphthalene dioxygenase (EC 1.13.-.-); reference: Mahajan MC, Phale PS, Vaidyanathan CS. Arch Microbiol (1994) 161(5): 425-33.
11. 2-Hydroxy-7-hydroxymethylchromene-2-carboxylate => 2-Hydroxy-4-hydroxymethylbenzalpyruvate; catalysed by 2-hydroxy-7-hydroxymethylchromene-2-carboxylate isomerase (EC 5.3.99.-); reference: Mahajan MC, Phale PS, Vaidyanathan CS. Arch Microbiol (1994) 161(5): 425-33.
12. 2-Hydroxy-4-hydroxymethylbenzalpyruvate + H2O => Pyruvate + 4-Hydroxymethylsalicylaldehyde; catalysed by 2-hydroxy-4-hydroxymethylbenzalpyruvate hydratase-aldolase (EC 4.1.2.-); reference: Mahajan MC, Phale PS, Vaidyanathan CS. Arch Microbiol (1994) 161(5): 425-33.
13. 4-Hydroxymethylsalicylaldehyde + NAD+ + H2O => 4-Hydroxymethylsalicylate + NADH + 2H+; catalysed by 4-hydroxymethylsalicyaldehyde dehydrogenase (EC 1.2.1.-); rule bt0003: Aldehyde to Carboxylate; reference: Mahajan MC, Phale PS, Vaidyanathan CS. Arch Microbiol (1994) 161(5): 425-33.
14. 4-Hydroxymethylsalicylate + NADH + O2 + 2H+ => 4-Hydroxymethylcatechol + NAD+ + H2O + CO2; catalysed by salicylate hydroxylase (EC 1.14.13.1); rule bt0060: vic-Hydroxycarboxyaromatic to Catechol derivative; reference: Mahajan MC, Phale PS, Vaidyanathan CS. Arch Microbiol (1994) 161(5): 425-33.